SBML model, repository JRaviLab/start-bycc: start-bycc (part 2 of 2)

167. 28r: SBFB6PQ <=> SBFB6P
   modifier: Vpp14 (raises the rate)
   rate = Mass_Action_1_1(Vpp14_1, SBFB6PQ_1)
168. 29f: WSB6P <=> WSB6PQ
   modifier: Vpclb26 (raises the rate)
   rate = Mass_Action_1_1(ef6q_1 * Vpclb26_1, WSB6P_1)
169. 29r: WSB6PQ <=> WSB6P
   modifier: Vpp14 (raises the rate)
   rate = Mass_Action_1_1(Vpp14_1, WSB6PQ_1)
   n rev rxn - modfd 14
170. Other complex form
171. 30f: SWI4 + SWI6P => SBFF6P
   rate = Mass_Action_2_1(kas46_1, SWI4_1, SWI6P_1)
   Assoc Swi4&SWI6P
172. 30r: SBFF6P => SWI4 + SWI6P
   rate = Mass_Action_1_1(kdi46_1, SBFF6P_1)
173. 31f: SWI4 + SWI6PQ => SBFF6PQ
   rate = Mass_Action_2_1(kas46_1, SWI4_1, SWI6PQ_1)
174. 31r: SBFF6PQ => SWI4 + SWI6PQ
   rate = Mass_Action_1_1(kdi46_1, SBFF6PQ_1)
175. 52f: WHI5 + SBFF6P => WSF6P
   rate = Mass_Action_2_1(kasws_1, WHI5_1, SBFF6P_1)
176. 52r: WSF6P => WHI5 + SBFF6P
   rate = Mass_Action_1_1(kdiws_1, WSF6P_1)
177. 53f: WHI5 + SBFF6PQ => WSF6PQ
   rate = Mass_Action_2_1(kasws_1, WHI5_1, SBFF6PQ_1)
178. 53r: WSF6PQ => WHI5 + SBFF6PQ
   rate = Mass_Action_1_1(kdiws_1, WSF6PQ_1)
179. 54f: SWI4P + SWI6 => SBFF4P
   rate = Mass_Action_2_1(kas46_1, SWI4P_1, SWI6_1)
180. 54r: SBFF4P => SWI4P + SWI6
   rate = Mass_Action_1_1(kdi46_1, SBFF4P_1)
181. 55f: SWI4P + SWI6P => SBFF46P
   rate = Mass_Action_2_1(kas46_1, SWI4P_1, SWI6P_1)
182. 55r: SBFF46P => SWI4P + SWI6P
   rate = Mass_Action_1_1(kdi46_1, SBFF46P_1)
183. 56f: SWI4P + SWI6PQ => SBFF46PQ
   rate = Mass_Action_2_1(kas46_1, SWI4P_1, SWI6PQ_1)
184. 56r: SBFF46PQ => SWI4P + SWI6PQ
   rate = Mass_Action_1_1(kdi46_1, SBFF46PQ_1)
185. CLB2 P'lation Swi4 free forms
186. 32f: SWI4 <=> SWI4P
   modifier: Vpclb (raises the rate)
   rate = Mass_Action_1_1(ef4p_1 * Vpclb_1, SWI4_1)
187. 32r: SWI4P <=> SWI4
   modifier: Vpp14 (raises the rate)
   rate = Mass_Action_1_1(Vpp14_1, SWI4P_1)
188. 33f: SBFF <=> SBFF4P
   modifier: Vpclb (raises the rate)
   rate = Mass_Action_1_1(ef4p_1 * Vpclb_1, SBFF_1)
189. 33r: SBFF4P <=> SBFF
   modifier: Vpp14 (raises the rate)
   rate = Mass_Action_1_1(Vpp14_1, SBFF4P_1)
190. 34f: SBFF6P <=> SBFF46P
   modifier: Vpclb (raises the rate)
   rate = Mass_Action_1_1(ef4p_1 * Vpclb_1, SBFF6P_1)
191. 34r: SBFF46P <=> SBFF6P
   modifier: Vpp14 (raises the rate)
   rate = Mass_Action_1_1(Vpp14_1, SBFF46P_1)
192. 35: SBFF46P <=> SBFF4P
   modifier: Vppcln (raises the rate)
   rate = Mass_Action_1_1(Vppcln_1, SBFF46P_1)
193. 36f: SBFF6PQ <=> SBFF46PQ
   modifier: Vpclb (raises the rate)
   rate = Mass_Action_1_1(ef4p_1 * Vpclb_1, SBFF6PQ_1)
194. 36r: SBFF46PQ <=> SBFF6PQ
   modifier: Vpp14 (raises the rate)
   rate = Mass_Action_1_1(Vpp14_1, SBFF46PQ_1)
195. 37f: SBFF46P <=> SBFF46PQ
   modifier: Vpclb26 (raises the rate)
   rate = Mass_Action_1_1(ef6q_1 * Vpclb26_1, SBFF46P_1)
196. 37r: SBFF46PQ <=> SBFF46P
   modifier: Vpp14 (raises the rate)
   rate = Mass_Action_1_1(Vpp14_1, SBFF46PQ_1)
197. CLB2 P'lation free WSF
198. 38f: WSF <=> WSF4P
   modifier: Vpclb (raises the rate)
   rate = Mass_Action_1_1(ef4p_1 * Vpclb_1, WSF_1)
199. 38r: WSF4P <=> WSF
   modifier: Vpp14 (raises the rate)
   rate = Mass_Action_1_1(Vpp14_1, WSF4P_1)
200. 39f: WSF6P <=> WSF46P
   modifier: Vpclb (raises the rate)
   rate = Mass_Action_1_1(ef4p_1 * Vpclb_1, WSF6P_1)
201. 39r: WSF46P <=> WSF6P
   modifier: Vpp14 (raises the rate)
   rate = Mass_Action_1_1(Vpp14_1, WSF46P_1)
202. 40: WSF46P <=> WSF4P
   modifier: Vppcln (raises the rate)
   rate = Mass_Action_1_1(Vppcln_1, WSF46P_1)
203. 41f: WSF6PQ <=> WSF46PQ
   modifier: Vpclb (raises the rate)
   rate = Mass_Action_1_1(ef4p_1 * Vpclb_1, WSF6PQ_1)
204. 41r: WSF46PQ <=> WSF6PQ
   modifier: Vpp14 (raises the rate)
   rate = Mass_Action_1_1(Vpp14_1, WSF46PQ_1)
205. 42f: WSF46P <=> WSF46PQ
   modifier: Vpclb26 (raises the rate)
   rate = Mass_Action_1_1(ef6q_1 * Vpclb26_1, WSF46P_1)
206. 42r: WSF46PQ <=> WSF46P
   modifier: Vpp14 (raises the rate)
   rate = Mass_Action_1_1(Vpp14_1, WSF46PQ_1)
207. CLB2 P'lation bound forms
208. 43: SBFB <=> SBFF4P + PROM2
   modifier: Vpclb (raises the rate)
   rate = Mass_Action_1_1(ef4p_1 * Vpclb_1, SBFB_1)
209. 44: SBFB6P <=> SBFF46P + PROM2
   modifier: Vpclb (raises the rate)
   rate = Mass_Action_1_1(ef4p_1 * Vpclb_1, SBFB6P_1)
210. 45: SBFB6PQ <=> SBFF46PQ + PROM2
   modifier: Vpclb (raises the rate)
   rate = Mass_Action_1_1(ef4p_1 * Vpclb_1, SBFB6PQ_1)
211. 46: WSB <=> WSF4P + PROM2
   modifier: Vpclb (raises the rate)
   rate = Mass_Action_1_1(ef4p_1 * Vpclb_1, WSB_1)
212. 47: WSB5P <=> WSF45P + PROM2
   modifier: Vpclb (raises the rate)
   rate = Mass_Action_1_1(ef4p_1 * Vpclb_1, WSB5P_1)
213. 48: WSB6P <=> WSF46P + PROM2
   modifier: Vpclb (raises the rate)
   rate = Mass_Action_1_1(ef4p_1 * Vpclb_1, WSB6P_1)
214. 49: WSB6PQ <=> WSF46PQ + PROM2
   modifier: Vpclb (raises the rate)
   rate = Mass_Action_1_1(ef4p_1 * Vpclb_1, WSB6PQ_1)
215. CLB2 P'lation Bck2 forms
216. 50: SWI4B <=> SWI4P + PROM2
   modifier: Vpclb (raises the rate)
   rate = Mass_Action_1_1(Vpclb_1, SWI4B_1)
217. EXPORT/ DISSO
218. 61: WHI5PN <=> WHI5PC
   rate = Mass_Action_1_1(MSN5_1, WHI5PN_1)
219. 62: SBFF6PQ <=> SWI4C + SWI6PQC
   rate = Mass_Action_1_1(MSN5_1, SBFF6PQ_1)
220. 63: SBFF46PQ <=> SWI4PC + SWI6PQC
   rate = Mass_Action_1_1(MSN5_1, SBFF46PQ_1)
221. 64: WSF6PQ <=> WHI5C + SWI4C + SWI6PQC
   rate = Mass_Action_1_1(MSN5_1, WSF6PQ_1)
222. 64: WSF46PQ <=> WHI5C + SWI4PC + SWI6PQC
   rate = Mass_Action_1_1(MSN5_1, WSF46PQ_1)
223. 66: WSF45P <=> WHI5PC + SWI4PC + SWI6C
   rate = Mass_Action_1_1(MSN5_1, WSF45P_1)
224. DePlation in cyto
225. 67: SWI4PC <=> SWI4C
   modifier: Vppase (raises the rate)
   rate = Mass_Action_1_1(Vppase_1, SWI4PC_1)
226. 68: SWI6PQC <=> SWI6QC
   modifier: Vppase (raises the rate)
   rate = Mass_Action_1_1(Vppase_1, SWI6PQC_1)
227. 69: SWI6QC <=> SWI6C
   modifier: Vpp14 (raises the rate)
   rate = Mass_Action_1_1(Vpp14_1, SWI6QC_1)
228. 70: WHI5PC <=> WHI5C
   modifier: Vpp14 (raises the rate)
   rate = Mass_Action_1_1(Vpp14_1, WHI5PC_1)
229. QUICK REIMPORT-------------------------
230. 71: SWI4C <=> SWI4
   rate = Mass_Action_1_1(kimp_1, SWI4C_1)
231. 72: SWI6C <=> SWI6
   rate = Mass_Action_1_1(kimp_1, SWI6C_1)
232. 73: WHI5C <=> WHI5
   rate = Mass_Action_1_1(kimp_1, WHI5C_1)
233. reaction_221
234. MBF COMPLEXES==============
235. 76f: MBP1 + SWI6 <=> MBFF
   rate = Mass_Action_2_1(kasmbf_1, MBP1_1, SWI6_1)
236. 76r: MBFF <=> MBP1 + SWI6
   rate = Mass_Action_1_1(kdimbf_1, MBFF_1)
237. 77f: MBFF + PROM5 <=> MBFi
   rate = Mass_Action_2_1(kasprom_1, MBFF_1, PROM5_1)
238. 77r: MBFi <=> MBFF + PROM5
   rate = Mass_Action_1_1(kdiprom_1, MBFi_1)
239. 78f: MBFi <=> MBFa
   modifier: Vpclnm (raises the rate)
   rate = Mass_Action_1_1(Vpclnm_1, MBFi_1)
   Make Vpcln for MBF differ from SBF
240. 78r: MBFa <=> MBFi
   modifier: Vppcln (raises the rate)
   rate = Mass_Action_1_1(Vppcln_1, MBFa_1)
241. 79f: MBFa <=> MBFp
   modifier: CLB2 (raises the rate)
   rate = Mass_Action_1_1(kimbf01_1 * CLB2_1, MBFa_1)
242. 79r: MBFp <=> MBFa
   rate = Mass_Action_1_1(kmbf10_1, MBFp_1)
243. 80f: MBFa <=> MBFo
   modifier: NRM1 (raises the rate)
   rate = Mass_Action_1_1(kimbf02_1 * NRM1_1, MBFa_1)
244. 80r: MBFo <=> MBFa
   rate = Mass_Action_1_1(kmbf20_1, MBFo_1)
245. 82f: MBFo <=> MBFpo
   modifier: CLB2 (raises the rate)
   rate = Mass_Action_1_1(kimbf01_1 * CLB2_1, MBFo_1)
246. 82r: MBFpo <=> MBFo
   rate = Mass_Action_1_1(kmbf10_1, MBFpo_1)
247. 81f: MBFp <=> MBFpo
   modifier: NRM1 (raises the rate)
   rate = Mass_Action_1_1(kimbf02_1 * NRM1_1, MBFp_1)
248. 81r: MBFpo <=> MBFp
   rate = Mass_Action_1_1(kmbf20_1, MBFpo_1)
249. 83f: MBFa + WHI5 => WMB
   rate = Mass_Action_2_1(kaswm_1, MBFa_1, WHI5_1)
250. 83r: WMB => MBFa + WHI5
   rate = Mass_Action_1_1(kdiwm_1, WMB_1)
251. 84: WMB => WHI5PN + MBFa
   modifier: Vpclnw (raises the rate)
   rate = Mass_Action_1_1(ef5p_1 * Vpclnw_1, WMB_1)
252. NRM1 REGULATION
253. 85: (nothing) => NRM1
   modifier: MBFact (raises the rate)
   rate = Mass_Action_0_1(ksnrm1_2 * MBFact_1)
254. 86: NRM1 => (nothing)
   rate = Mass_Action_1_1(kdnrm1_1, NRM1_1)
255. 
256. Cycle Timer: (nothing) => TCYCLE
   rate = Mass_Action_0_1(1)
257. reaction_275: (nothing) => Twhi5
   rate = Mass_Action_0_1(0)
258. reaction_277: (nothing) => Mwhi5
   rate = Mass_Action_0_1(0)
259. reaction_274: (nothing) => TBUD
   rate = Mass_Action_0_1(0)
260. reaction_276: (nothing) => MBUD
   rate = Mass_Action_0_1(0)
261. reaction_249: (nothing) => ORIFLAG
   rate = Mass_Action_0_1(0)
262. reaction_250: (nothing) => TORI
   rate = Mass_Action_0_1(0)
263. reaction_251: (nothing) => UDNA
   rate = Mass_Action_0_1(0)
264. reaction_252: (nothing) => REPDNA
   rate = Mass_Action_0_1(0)
265. reaction_253: (nothing) => TSPN
   rate = Mass_Action_0_1(0)
266. reaction_254: (nothing) => SPNALIGN
   rate = Mass_Action_0_1(0)
267. reaction_255: (nothing) => SACOFF
   rate = Mass_Action_0_1(0)
268. reaction_276: (nothing) => MASSBIRTH
   rate = Mass_Action_0_1(0)
269. reaction_279: (nothing) => MitCat
   rate = Mass_Action_0_1(0)
270. 
271. Dec2222012new: SBFF4P => SBFF46P
   modifier: Vpcln (raises the rate)
   rate = Mass_Action_1_1(ef6p_1 * Vpcln_1, SBFF4P_1)
272. reaction_277: WSF4P => WSF46P
   modifier: Vpcln (raises the rate)
   rate = Mass_Action_1_1(ef6p_1 * Vpcln_1, WSF4P_1)
273. reaction_278: WSF4P => WSF45P
   modifier: Vpclnw (raises the rate)
   rate = Mass_Action_1_1(ef5p_1 * Vpclnw_1, WSF4P_1)

Rules and equations
- T9_2 = 1 * IEP_1 + 1 * IE_1
- T8_2 = 1 * TEM1GDP_1 + 1 * TEM1GTP_1
- T7_2 = 1 * CDC15_1 + 1 * CDC15i_1
- T6_2 = 1 * ESP1_1 + 1 * PE_1
- T5_2 = 1 * PROM2_1 + 1 * SBFB6PQ_1 + 1 * SBFB6P_1 + 1 * SBFB_1 + 1 * SWI4B_1 + 1 * W4B_1 + 1 * WSB56P_1 + 1 * WSB5P_1 + 1 * WSB6PQ_1 + 1 * WSB6P_1 + 1 * WSB_1
- T4_2 = 1 * SBFB6PQ_1 + 1 * SBFB6P_1 + 1 * SBFB_1 + 1 * SBFF46PQ_1 + 1 * SBFF46P_1 + 1 * SBFF4P_1 + 1 * SBFF6PQ_1 + 1 * SBFF6P_1 + 1 * SBFF_1 + 1 * SWI4B_1 + 4 * SWI4C_1 + 1 * SWI4F_1 + 4 * SWI4PC_1 + 1 * SWI4P_1 + 1 * SWI4_1 + 1 * W4B_1 + 1 * WSB56P_1 + 1 * WSB5P_1 + 1 * WSB6PQ_1 + 1 * WSB6P_1 + 1 * WSB_1 + 1 * WSF45P_1 + 1 * WSF46PQ_1 + 1 * WSF46P_1 + 1 * WSF4P_1 + 1 * WSF56P_1 + 1 * WSF5P_1 + 1 * WSF6PQ_1 + 1 * WSF6P_1 + 1 * WSF_1
- T3_2 = 1 * W4B_1 + 4 * WHI5C_1 + 4 * WHI5PC_1 + 1 * WHI5PN_1 + 1 * WHI5_1 + 1 * WMB_1 + 1 * WSB56P_1 + 1 * WSB5P_1 + 1 * WSB6PQ_1 + 1 * WSB6P_1 + 1 * WSB_1 + 1 * WSF45P_1 + 1 * WSF46PQ_1 + 1 * WSF46P_1 + 1 * WSF4P_1 + 1 * WSF56P_1 + 1 * WSF5P_1 + 1 * WSF6PQ_1 + 1 * WSF6P_1 + 1 * WSF_1
- T2_2 = 1 * MBFa_1 + 1 * MBFi_1 + 1 * MBFo_1 + 1 * MBFp_1 + 1 * MBFpo_1 + 1 * PROM5_1 + 1 * WMB_1
- T1_2 = 1 * MBFF_1 + 1 * MBFa_1 + 1 * MBFi_1 + 1 * MBFo_1 + 1 * MBFp_1 + 1 * MBFpo_1 + 1 * MBP1_1 + 1 * WMB_1
- T0_2 = 1 * MBFF_1 + 1 * MBFa_1 + 1 * MBFi_1 + 1 * MBFo_1 + 1 * MBFp_1 + 1 * MBFpo_1 + 1 * SBFB6PQ_1 + 1 * SBFB6P_1 + 1 * SBFB_1 + 1 * SBFF46PQ_1 + 1 * SBFF46P_1 + 1 * SBFF4P_1 + 1 * SBFF6PQ_1 + 1 * SBFF6P_1 + 1 * SBFF_1 + 4 * SWI6C_1 + 4 * SWI6PQC_1 + 1 * SWI6PQ_1 + 1 * SWI6P_1 + 4 * SWI6QC_1 + 1 * SWI6_1 + 1 * WMB_1 + 1 * WSB56P_1 + 1 * WSB5P_1 + 1 * WSB6PQ_1 + 1 * WSB6P_1 + 1 * WSB_1 + 1 * WSF45P_1 + 1 * WSF46PQ_1 + 1 * WSF46P_1 + 1 * WSF4P_1 + 1 * WSF56P_1 + 1 * WSF5P_1 + 1 * WSF6PQ_1 + 1 * WSF6P_1 + 1 * WSF_1
- T9_1 = 1 * IEP_1 + 1 * IE_1
- T8_1 = 1 * TEM1GDP_1 + 1 * TEM1GTP_1
- T7_1 = 1 * CDC15_1 + 1 * CDC15i_1
- T6_1 = 1 * ESP1_1 + 1 * PE_1
- T5_1 = 1 * PROM2_1 + 1 * SBFB6PQ_1 + 1 * SBFB6P_1 + 1 * SBFB_1 + 1 * SWI4B_1 + 1 * W4B_1 + 1 * WSB56P_1 + 1 * WSB5P_1 + 1 * WSB6PQ_1 + 1 * WSB6P_1 + 1 * WSB_1
- T4_1 = 1 * SBFB6PQ_1 + 1 * SBFB6P_1 + 1 * SBFB_1 + 1 * SBFF46PQ_1 + 1 * SBFF46P_1 + 1 * SBFF4P_1 + 1 * SBFF6PQ_1 + 1 * SBFF6P_1 + 1 * SBFF_1 + 1 * SWI4B_1 + 4 * SWI4C_1 + 1 * SWI4F_1 + 4 * SWI4PC_1 + 1 * SWI4P_1 + 1 * SWI4_1 + 1 * W4B_1 + 1 * WSB56P_1 + 1 * WSB5P_1 + 1 * WSB6PQ_1 + 1 * WSB6P_1 + 1 * WSB_1 + 1 * WSF45P_1 + 1 * WSF46PQ_1 + 1 * WSF46P_1 + 1 * WSF4P_1 + 1 * WSF56P_1 + 1 * WSF5P_1 + 1 * WSF6PQ_1 + 1 * WSF6P_1 + 1 * WSF_1
- T3_1 = 1 * W4B_1 + 4 * WHI5C_1 + 4 * WHI5PC_1 + 1 * WHI5PN_1 + 1 * WHI5_1 + 1 * WMB_1 + 1 * WSB56P_1 + 1 * WSB5P_1 + 1 * WSB6PQ_1 + 1 * WSB6P_1 + 1 * WSB_1 + 1 * WSF45P_1 + 1 * WSF46PQ_1 + 1 * WSF46P_1 + 1 * WSF4P_1 + 1 * WSF56P_1 + 1 * WSF5P_1 + 1 * WSF6PQ_1 + 1 * WSF6P_1 + 1 * WSF_1
- T2_1 = 1 * MBFa_1 + 1 * MBFi_1 + 1 * MBFo_1 + 1 * MBFp_1 + 1 * MBFpo_1 + 1 * PROM5_1 + 1 * WMB_1
- T1_1 = 1 * MBFF_1 + 1 * MBFa_1 + 1 * MBFi_1 + 1 * MBFo_1 + 1 * MBFp_1 + 1 * MBFpo_1 + 1 * MBP1_1 + 1 * WMB_1
- T0_1 = 1 * MBFF_1 + 1 * MBFa_1 + 1 * MBFi_1 + 1 * MBFo_1 + 1 * MBFp_1 + 1 * MBFpo_1 + 1 * SBFB6PQ_1 + 1 * SBFB6P_1 + 1 * SBFB_1 + 1 * SBFF46PQ_1 + 1 * SBFF46P_1 + 1 * SBFF4P_1 + 1 * SBFF6PQ_1 + 1 * SBFF6P_1 + 1 * SBFF_1 + 4 * SWI6C_1 + 4 * SWI6PQC_1 + 1 * SWI6PQ_1 + 1 * SWI6P_1 + 4 * SWI6QC_1 + 1 * SWI6_1 + 1 * WMB_1 + 1 * WSB56P_1 + 1 * WSB5P_1 + 1 * WSB6PQ_1 + 1 * WSB6P_1 + 1 * WSB_1 + 1 * WSF45P_1 + 1 * WSF46PQ_1 + 1 * WSF46P_1 + 1 * WSF4P_1 + 1 * WSF56P_1 + 1 * WSF5P_1 + 1 * WSF6PQ_1 + 1 * WSF6P_1 + 1 * WSF_1
- mu_1 = ln(2) / mdt_1
- D_1 = 1.026 / mu_1 - 32
- F_1 = exp((-mu_1) * D_1)
- YDJ1_1 = kydj1_1 * MASS_1
- SSA1_1 = (kssa0_1 + kssab2_1 * CLB2_1 + kssaw5_1 * SWI5_1) * 90 / mdt_1
- Vacln3_1 = kgkcln3_1 * YDJ1_1
- CLN3_1 = {0 if CLN3T_1 = 0; otherwise CLN3T_1 * MASS_1 * GK_1(Vacln3_1, SSA1_1, Jacln3_1 * CLN3T_1, Jicln3_1 * CLN3T_1)}
- BCK2_1 = {0 if BCK2T_1 = 0; otherwise BCK2T_1 * MASS_1 * GK_1(Vacln3_1, SSA1_1, Jabck2_1 * BCK2T_1, Jibck2_1 * BCK2T_1)}
- MCM1_1 = GK_1(kamcm_1 * CLB2_1, kimcm_1, Jamcm_1, Jimcm_1)
- Vdb2_1 = kdb2_1 + kdb2_2 * CDH1_1 + kdb2_3 * CDC20_1
- Vdb5_2 = kdb5_1 + kdb5_2 * CDC20_1
- Vd2c1_1 = kd2c1_1 * (ec1n3_1 * CLN3_1 + ec1k2_1 * BCK2_1 + ec1n2_1 * CLN2_1 + ec1b5_1 * CLB5_1 + ec1b2_1 * CLB2_1)
- Vd2f6_1 = kd2f6_1 * (ef6n3_1 * CLN3_1 + ef6k2_1 * BCK2_1 + ef6n2_1 * CLN2_1 + ef6b5_1 * CLB5_1 + ef6b2_1 * CLB2_1)
- Vppc1_1 = kppc1_1 * CDC14_1
- Vppf6_1 = kppf6_1 * CDC14_1
- Vkpc1_1 = kd1c1_1 + Vd2c1_1 / (Jd2c1_1 + SIC1_1 + C2_1 + C5_1)
- Vkpf6_1 = kd1f6_1 + Vd2f6_1 / (Jd2f6_1 + CDC6_1 + F2_1 + F5_1)
- Vaiep_1 = kaiep_1 * CLB2_1
- Vd20_1 = kd20_1 + kd20_2 * CDH1_1
- Vacdh_1 = kacdh_1 + kacdh_2 * CDC14_1
- Vicdh_1 = kicdh_1 + kicdh_2 * (eicdhn3_1 * CLN3_1 + eicdhn2_1 * CLN2_1 + eicdhb5_1 * CLB5_1 + eicdhb2_1 * CLB2_1)
- Vkpnet_1 = kpnet_1 + kpnet_2 * CDC15_1
- PP2A_1 = PP2AT_1 * (1 + ki_1 * kpp_1 * ESP1_1) / (1 + ki_1 * ESP1_1)
- Vppnet_1 = kppnet_1 + kppnet_2 * PP2A_1
- Vdpds_1 = kdpds_1 + kdpds_2 * CDC20_1 + kdpds_3 * CDH1_1
- Vpn_1 = epn3_1 * CLN3_1 + epn2_1 * CLN2_1 + epb5_1 * CLB5_1 + epk2_1 * BCK2_1
- Vpcln_1 = Vpnmax_1 * Vpn_1^N_1 / (Jpn_1^N_1 + Vpn_1^N_1)
- Vppcln_1 = kppcln_1 + kppcln_2 * CDC14_1
- Vpnm_1 = epn3m_1 * CLN3_1 + epn2m_1 * CLN2_1 + epb5m_1 * CLB5_1 + epk2m_1 * BCK2_1
- Vpclnm_1 = Vpmaxm_1 * Vpnm_1^N_1 / (Jpn_1^N_1 + Vpnm_1^N_1)
- Vpnw_1 = epn3w_1 * CLN3_1 + epn2w_1 * CLN2_1 + epb5w_1 * CLB5_1 + epk2w_1 * BCK2_1
- Vpclnw_1 = Vnmaxw_1 * Vpnw_1^N_1 / (Jpn_1^N_1 + Vpnw_1^N_1)
- Vpclb_1 = kp_2 + kp_3 * CLB2_1
- Vpp14_1 = kpp14_1 * CDC14_1
- Vpclb26_1 = kp_2 + kp_3 * CLB2_1 + epb5q_1 * CLB5_1
- Vppase_1 = PPase_1
- CLB2T_1 = CLB2_1 + C2_1 + F2_1 + C2P_1 + F2P_1
- CLB5T_1 = CLB5_1 + C5_1 + F5_1 + C5P_1 + F5P_1
- CDC14T_1 = CDC14_1 + RENT_1 + RENTP_1
- NET1T_1 = NET1_1 + NET1P_1 + RENT_1 + RENTP_1
- SIC1T_1 = SIC1_1 + C2_1 + C5_1 + SIC1P_1 + C2P_1 + C5P_1
- CDC6T_1 = CDC6_1 + F2_1 + F5_1 + CDC6P_1 + F2P_1 + F5P_1
- CKIT_1 = SIC1T_1 + CDC6T_1
- SBFact_1 = kasbf1_1 * SBFB_1 + kasbf3_1 * (SBFB6P_1 + SBFB6PQ_1) + kasbf4_1 * (WSB6P_1 + WSB6PQ_1) + kasbf5_1 * WSB5P_1 + kasbf6_1 * SWI4B_1
- MBFact_1 = MBFa_1
- SWI6CTOT_1 = SWI6C_1 + SWI6QC_1 + SWI6PQC_1
- SBFa1_1 = kasbf1_1 * SBFB_1
- SBFa2_1 = kasbf3_1 * (SBFB6P_1 + SBFB6PQ_1)
- SBFa3_1 = kasbf4_1 * (WSB6P_1 + WSB6PQ_1)
- SBFa4_1 = kasbf5_1 * WSB5P_1
- SBFa5_1 = kasbf6_1 * SWI4B_1
- SWI4nucf_1 = {0 if T4_1 < 1e-08; otherwise (T4_1 - 4 * (SWI4C_1 + SWI4PC_1)) / T4_1}
- WHI5nucf_1 = {0 if T3_1 < 1e-08; otherwise (T3_1 - 4 * (WHI5C_1 + WHI5PC_1)) / T3_1}
- SWI6nucf_1 = {0 if T0_1 < 1e-08; otherwise (T0_1 - 4 * (SWI6C_1 + SWI6QC_1 + SWI6PQC_1)) / T0_1}
- WHI5cycf_1 = 1 - WHI5nucf_1
- CLN310x_1 = 10 * CLN3_1

Functions
- Mass_Action_0_1(k1) = k1
- Mass_Action_1_1(k1, S1) = k1 * S1
- Mass_Action_2_1(k1, S1, S2) = k1 * S1 * S2
- Michaelis_Menten_1(M1, J1, k1, S1) = k1 * M1 * S1 / (J1 + S1)
- BB_1(A1, A2, A3, A4) = A2 - A1 + A3 * A2 + A4 * A1
- GK_1(A1, A2, A3, A4) = 2 * A4 * A1 / (BB_1(A1, A2, A3, A4) + sqrt(BB_1(A1, A2, A3, A4)^2 - 4 * (A2 - A1) * A4 * A1))

Parameters
ksn2_1 (ksn2') = 0; ksn2_2 (ksn2'') = 0.38; ksn2_3 (ksn2''') = 0.3; kdn2_1 (kdn2) = 0.14; ksb5_1 (ksb5') = 0.0002; ksb5_2 (ksb5'') = 0.004; ksb5_3 (ksb5''') = 0.0325; kdb5_1 (kdb5') = 0.015; kdb5_2 (kdb5'') = 0.17; ksb2_1 (ksb2') = 0.006; ksb2_2 (ksb2'') = 0.12; kdb2_1 (kdb2') = 0.003
kdb2_2 (kdb2'') = 0.4; kdb2_3 (kdb2''') = 0.285; kamcm_1 (kamcm) = 1; kimcm_1 (kimcm) = 0.49; Jamcm_1 (Jamcm) = 0.1; Jimcm_1 (Jimcm) = 0.1; ksc1_1 (ksc1') = 0.0132; ksc1_2 (ksc1'') = 0.132; kdc1_1 (kdc1) = 0.001; kd1c1_1 (kd1c1) = 0.01; kd2c1_1 (kd2c1) = 1; kd3c1_1 (kd3c1) = 1
kasb2_1 (kasb2) = 50; kdib2_1 (kdib2) = 0.05; kasb5_1 (kasb5) = 30; kdib5_1 (kdib5) = 0.06; ksf6_1 (ksf6') = 0.02; ksf6_2 (ksf6'') = 0.2; ksf6_3 (ksf6''') = 0.004; kdf6_1 (kdf6) = 0.001; kd1f6_1 (kd1f6) = 0.01; kd2f6_1 (kd2f6) = 1; kd3f6_1 (kd3f6) = 1; kasf2_1 (kasf2) = 15
kdif2_1 (kdif2) = 0.5; kasf5_1 (kasf5) = 0.015; kdif5_1 (kdif5) = 0.03; ec1n3_1 (ec1n3) = 0; ec1k2_1 (ec1k2) = 0; ec1n2_1 (ec1n2) = 0.09; ec1b5_1 (ec1b5) = 0.23; ec1b2_1 (ec1b2) = 0.4; Jd2c1_1 (Jd2c1) = 0.05; kppc1_1 (kppc1) = 4; ef6n3_1 (ef6n3) = 0; ef6k2_1 (ef6k2) = 0
ef6n2_1 (ef6n2) = 0.23; ef6b5_1 (ef6b5) = 0.45; ef6b2_1 (ef6b2) = 1.5; Jd2f6_1 (Jd2f6) = 0.05; kppf6_1 (kppf6) = 4; ksswi_1 (ksswi') = 0.005; ksswi_2 (ksswi'') = 0.08; kdswi_1 (kdswi) = 0.08; kaswi_1 (kaswi) = 2; kiswi_1 (kiswi) = 0.1; kaiep_1 (kaiep) = 0.1; kiiep_1 (kiiep) = 0.15
Jaiep_1 (Jaiep) = 0.1; Jiiep_1 (Jiiep) = 0.1; ks20_1 (ks20') = 0.006; ks20_2 (ks20'') = 0.6; kd20_1 (kd20) = 0.255; kd20_2 (kd20') = 0.05; ka20_1 (ka20') = 0.06; ka20_2 (ka20'') = 0.15; mad2h_1 (mad2h) = 8; mad2l_1 (mad2l) = 0.01; kscdh_1 (kscdh) = 0.01; kdcdh_1 (kdcdh) = 0.01
kacdh_1 (kacdh') = 0.01; kacdh_2 (kacdh'') = 0.55; kicdh_1 (kicdh') = 0.005; kicdh_2 (kicdh'') = 0.08; eicdhn3_1 (eicdhn3) = 0; eicdhn2_1 (eicdhn2) = 0.22; eicdhb5_1 (eicdhb5) = 4.2; eicdhb2_1 (eicdhb2) = 0.72; Jacdh_1 (Jacdh) = 0.03; Jicdh_1 (Jicdh) = 0.032; ks14_1 (ks14) = 0.22; kd14_1 (kd14) = 0.1
ksnet_1 (ksnet) = 0.084; kdnet_1 (kdnet) = 0.03; kasrent_1 (kasrent) = 300; kdirent_1 (kdirent) = 1; kasrentp_1 (kasrentp) = 1; kdirentp_1 (kdirentp) = 1.6; kpnet_1 (kpnet') = 0.01; kpnet_2 (kpnet'') = 2.4; kppnet_1 (kppnet') = 0.05; kppnet_2 (kppnet'') = 2.8; PP2AT_1 (PP2AT) = 1; ki_1 (ki) = 40
kpp_1 (kpp) = 0.1; lte1h_1 (lte1h) = 1; lte1l_1 (lte1l) = 0.1; bub2h_1 (bub2h) = 1; bub2l_1 (bub2l) = 0.2; Jatem_1 (Jatem) = 0.1; Jitem_1 (Jitem) = 0.1; ka15_1 (ka15') = 0.002; ka15_2 (ka15'') = 1; ka15_3 (ka15''') = 0.001; ki15_1 (ki15) = 0.5; kspds_1 (kspds') = 0.07
kdpds_1 (kdpds') = 0.01; kdpds_2 (kdpds'') = 0.25; kdpds_3 (kdpds''') = 0.03; kasesp_1 (kasesp) = 50; kdiesp_1 (kdiesp) = 0.5; ksori_1 (ksori) = 1.5; kdori_1 (kdori) = 0.06; eorib5_1 (eorib5) = 0.85; eorib2_1 (eorib2) = 0.45; ksbud_1 (ksbud) = 0.22; kdbud_1 (kdbud) = 0.018; ebudn2_1 (ebudn2) = 0.3
ebudn3_1 (ebudn3) = 0.3; ebudb5_1 (ebudb5) = 0.6; ksspn_1 (ksspn) = 0.09; kdspn_1 (kdspn) = 0.06; Jspn_1 (Jspn) = 0.15; mdt_1 (mdt) = 90; KEZ2_1 (KEZ2) = 0.2; KEZ_1 (KEZ) = 0.3; kas46_1 (kas46) = 30; kdi46_1 (kdi46) = 0.5; kasws_1 (kasws) = 30; kdiws_1 (kdiws) = 1
kdiwp_1 (kdiwp) = 15; kaswm_1 (kaswm) = 1.5; kdiwm_1 (kdiwm) = 1; kasprom_1 (kasprom) = 50; kdiprom_1 (kdiprom) = 1; ksbs4_1 (ksbs4) = 5; kdbs4_1 (kdbs4) = 5; kasw4_1 (kasw4) = 0; kdiw4_1 (kdiw4) = 1; ef4p_1 (ef4p) = 1; ef5p_1 (ef5p) = 1; ef6p_1 (ef6p) = 1
ef6q_1 (ef6q) = 1; epn3_1 (epn3) = 1; epn2_1 (epn2) = 0.085; epb5_1 (epb5) = 0.072; epk2_1 (epk2) = 0.6; N_1 (N) = 5; Jpn_1 (Jpn) = 0.4; Vpnmax_1 (Vpnmax) = 2.7; kppcln_1 (kppcln) = 1; kppcln_2 (kppcln') = 0.5; epn3m_1 (epn3m) = 1; epn2m_1 (epn2m) = 0.043
epb5m_1 (epb5m) = 0.17; epk2m_1 (epk2m) = 0.63; Vpmaxm_1 (Vpmaxm) = 5.2; epn3w_1 (epn3w) = 1; epn2w_1 (epn2w) = 0.08; epb5w_1 (epb5w) = 0.075; epk2w_1 (epk2w) = 0.3; Vnmaxw_1 (Vnmaxw) = 3; kasbf1_1 (kasbf1) = 0.14; kasbf3_1 (kasbf2) = 1; kasbf4_1 (kasbf3) = 1; kasbf5_1 (kasbf4) = 1
kasbf6_1 (kasbf5) = 0.11; kp_2 (kp') = 0.01; kp_3 (kp'') = 1; epb5q_1 (epb5q) = 1; kpp14_1 (kpp14) = 1; MSN5_1 (MSN5) = 25; kimp_1 (kimp) = 4; PPase_1 (PPase) = 1; kasmbf_1 (kasmbf) = 30; kdimbf_1 (kdimbf) = 1; kimbf01_1 (kimbf01) = 0.6; kmbf10_1 (kmbf10) = 0.12
kimbf02_1 (kimbf02) = 1.2; kmbf20_1 (kmbf20) = 0.12; ksnrm1_2 (ksnrm1') = 0.08; kdnrm1_1 (kdnrm1) = 0.08; kydj1_1 (kydj1) = 1; kssa0_1 (kssa0) = 0.6; kssab2_1 (kssab2) = 0.5; kssaw5_1 (kssaw5) = 7; CLN3T_1 (CLN3T) = 0.075; kgkcln3_1 (kgkcln3) = 1; BCK2T_1 (BCK2T) = 0.075; Jacln3_1 (Jacln3) = 1
Jicln3_1 (Jicln3) = 1; Jabck2_1 (Jabck2) = 1; Jibck2_1 (Jibck2) = 1; MAXMASS_1 (MAXMASS) = 28; DNATIMER_1 (DNATIMER) = 20; kgalbck2_1 (kgalbck2) = 3; kgalcln3_1 (kgalcln3) = 15; kgalcln2_1 (kgalcln2) = 0.17; kgalclb5_1 (kgalclb5) = 0.016; kgalclb2_1 (kgalclb2) = 0.38; whi5op_1 (whi5op) = 10; kgalsic1_1 (kgalsic1) = 0.132
kgalcdc6_1 (kgalcdc6) = 0.4; kmcbck2_1 (kmcbck2) = 5; kmccln2_1 (kmccln2) = 4; kmccln3_1 (kmccln3) = 15; kmcclb5_1 (kmcclb5) = 4; kmcsic1_1 (kmcsic1) = 4; kmccdc6_1 (kmccdc6) = 5; kmcwhi5_1 (kmcwhi5) = 10

Events
- : when CLB2_1 + CLB5_1 - KEZ2_1 < 0, set ORI_1 = 0, ORIFLAG_1 = 1
- : when WHI5cycf_1 > 0.5, set Twhi5_1 = TCYCLE_1, Mwhi5_1 = MASS_1
- : when BUD_1 > 1, set TBUD_1 = TCYCLE_1, MBUD_1 = MASS_1
- : when ORI_1 - 1 > 0, set TORI_1 = TCYCLE_1 * ORIFLAG_1, UDNA_1 = 1 * ORIFLAG_1, MAD2_1 = mad2h_1 * ORIFLAG_1 + mad2l_1 * (1 - ORIFLAG_1), BUB2_1 = bub2h_1 * ORIFLAG_1 + bub2l_1 * (1 - ORIFLAG_1)
- : when TCYCLE_1 - TORI_1 - DNATIMER_1 > 0, set REPDNA_1 = UDNA_1, SACOFF_1 = SPNALIGN_1 * ORIFLAG_1, UDNA_1 = 0, ORIFLAG_1 = 0
- : when TCYCLE_1 - TORI_1 - DNATIMER_1 > 0, set MAD2_1 = mad2l_1 * SACOFF_1 + mad2h_1 * (1 - SACOFF_1), BUB2_1 = bub2l_1 * SACOFF_1 + bub2h_1 * (1 - SACOFF_1), LTE1_1 = lte1h_1 * SACOFF_1 + lte1l_1 * (1 - SACOFF_1)
- : when SPN_1 - 1 > 0, set SPNALIGN_1 = 1, TSPN_1 = TCYCLE_1, SACOFF_1 = REPDNA_1, MitCat_1 = {1 if ESP1_1 > 0.1; otherwise 0}
- : when SPN_1 - 1 > 0, set MAD2_1 = mad2l_1 * SACOFF_1 + mad2h_1 * (1 - SACOFF_1), BUB2_1 = bub2l_1 * SACOFF_1 + bub2h_1 * (1 - SACOFF_1), LTE1_1 = lte1h_1 * SACOFF_1 + lte1l_1 * (1 - SACOFF_1)
- : when CLB2_1 - KEZ_1 < 0, set MASS_1 = F_1 * MASS_1 * REPDNA_1 + MASS_1 * (1 - REPDNA_1), LTE1_1 = lte1l_1 * REPDNA_1 + LTE1_1 * (1 - REPDNA_1), BUD_1 = 0 + BUD_1 * (1 - REPDNA_1), SPN_1 = 0 + SPN_1 * (1 - REPDNA_1), TORI_1 = 1000 + TORI_1 * (1 - REPDNA_1), TSPN_1 = 0 + TSPN_1 * (1 - REPDNA_1), TBUD_1 = 0 + TBUD_1 * (1 - REPDNA_1), Twhi5_1 = 0 + Twhi5_1 * (1 - REPDNA_1), MBUD_1 = 0 + MBUD_1 * (1 - REPDNA_1), Mwhi5_1 = 0 + Mwhi5_1 * (1 - REPDNA_1), TCYCLE_1 = 0, SACOFF_1 = 0, SPNALIGN_1 = 0, REPDNA_1 = 0, MASSBIRTH_1 = MASS_1